A KEGG organism pathway
Organism: Homo sapiens (human) (Eukaryotes > Animals > Mammals > Primates)

[Reaction sequence 1]
Step 1: Acetyl-CoA + Oxaloacetate <=> Citrate. Citrate + CoA <=> Acetyl-CoA + H2O + Oxaloacetate (R00351, EC 2.3.3.1). Catalysed by citrate synthase: CS (1431).
Step 2: Citrate <=> Isocitrate. Citrate <=> cis-Aconitate + H2O (R01325, EC 4.2.1.3). Catalysed by aconitate hydratase: ACO1 (48), ACO2 (50). Then: Isocitrate <=> cis-Aconitate + H2O (R01900, EC 4.2.1.3). Catalysed by aconitate hydratase: ACO1, ACO2. Alternatively: Citrate <=> Isocitrate (R01324, EC 4.2.1.3). Catalysed by aconitate hydratase: ACO1, ACO2.
Step 3: Isocitrate => 2-Oxoglutarate. Isocitrate + NADP+ <=> Oxalosuccinate + NADPH + H+ (R01899, EC 1.1.1.42). Catalysed by isocitrate dehydrogenase: IDH1 (3417), IDH2 (3418). Then: Oxalosuccinate <=> 2-Oxoglutarate + CO2 (R00268, EC 1.1.1.42). Catalysed by isocitrate dehydrogenase: IDH1, IDH2. Alternatively: Isocitrate + NADP+ <=> 2-Oxoglutarate + CO2 + NADPH + H+ (R00267, EC 1.1.1.42). Catalysed by isocitrate dehydrogenase: IDH1, IDH2. Alternatively: Isocitrate + NAD+ <=> 2-Oxoglutarate + CO2 + NADH + H+ (R00709, EC 1.1.1.41). Catalysed by isocitrate dehydrogenase (NAD+): IDH3A (3419), IDH3B (3420), IDH3G (3421).
Step 4: 2-Oxoglutarate + Enzyme N6-(lipoyl)lysine => [Dihydrolipoyllysine-residue succinyltransferase] S-succinyldihydrolipoyllysine. 2-Oxoglutarate + Thiamin diphosphate <=> 3-Carboxy-1-hydroxypropyl-ThPP + CO2 (R00621, EC 1.2.4.2). Catalysed by 2-oxoglutarate dehydrogenase E1 component: OGDH (4967), OGDHL (55753). Then: 3-Carboxy-1-hydroxypropyl-ThPP + Enzyme N6-(lipoyl)lysine <=> [Dihydrolipoyllysine-residue succinyltransferase] S-succinyldihydrolipoyllysine + Thiamin diphosphate (R03316, EC 1.2.4.2). Catalysed by 2-oxoglutarate dehydrogenase E1 component: OGDH, OGDHL. Alternatively: 2-Oxoglutarate + Enzyme N6-(lipoyl)lysine <=> [Dihydrolipoyllysine-residue succinyltransferase] S-succinyldihydrolipoyllysine + CO2 (R01700, EC 1.2.4.2). Catalysed by 2-oxoglutarate dehydrogenase E1 component: OGDH, OGDHL.
Step 5: [Dihydrolipoyllysine-residue succinyltransferase] S-succinyldihydrolipoyllysine <=> Succinyl-CoA + Enzyme N6-(dihydrolipoyl)lysine. Succinyl-CoA + Enzyme N6-(dihydrolipoyl)lysine <=> CoA + [Dihydrolipoyllysine-residue succinyltransferase] S-succinyldihydrolipoyllysine (R02570, EC 2.3.1.61). Catalysed by 2-oxoglutarate dehydrogenase E2 component (dihydrolipoamide succinyltransferase): DLST (1743).
Step 6: Enzyme N6-(dihydrolipoyl)lysine <=> Enzyme N6-(lipoyl)lysine. Enzyme N6-(dihydrolipoyl)lysine + NAD+ <=> Enzyme N6-(lipoyl)lysine + NADH + H+ (R07618, EC 1.8.1.4). Catalysed by dihydrolipoyl dehydrogenase: DLD (1738).
Step 7: Succinyl-CoA <=> Succinate. GTP + Succinate + CoA <=> GDP + Orthophosphate + Succinyl-CoA (R00432, EC 6.2.1.4). Catalysed by succinyl-CoA synthetase alpha subunit: SUCLG1 (8802); succinyl-CoA synthetase beta subunit: SUCLG2 (8801), SUCLA2 (8803). Alternatively: ITP + Succinate + CoA <=> IDP + Orthophosphate + Succinyl-CoA (R00727, EC 6.2.1.4). Catalysed by succinyl-CoA synthetase alpha subunit: SUCLG1; succinyl-CoA synthetase beta subunit: SUCLG2, SUCLA2.
Step 8: Succinate <=> Fumarate. Quinone + Succinate <=> Hydroquinone + Fumarate (R02164, EC 1.3.5.1). Catalysed by succinate dehydrogenase (ubiquinone) flavoprotein subunit: SDHA (6389); succinate dehydrogenase (ubiquinone) iron-sulfur subunit: SDHB (6390); succinate dehydrogenase (ubiquinone) cytochrome b560 subunit: SDHC (6391); succinate dehydrogenase (ubiquinone) membrane anchor subunit: SDHD (6392).
Step 9: Fumarate <=> (S)-Malate. (S)-Malate <=> Fumarate + H2O (R01082, EC 4.2.1.2). Catalysed by fumarate hydratase, class II: FH (2271).
Step 10: (S)-Malate <=> Oxaloacetate. (S)-Malate + NAD+ <=> Oxaloacetate + NADH + H+ (R00342, EC 1.1.1.37). Catalysed by malate dehydrogenase: MDH1 (4190); malate dehydrogenase: MDH2 (4191).

[Reaction sequence 2]
Step 1: Pyruvate + Thiamin diphosphate => 2-(alpha-Hydroxyethyl)thiamine diphosphate. Pyruvate + Thiamin diphosphate <=> 2-(alpha-Hydroxyethyl)thiamine diphosphate + CO2 (R00014, EC 1.2.4.1). Catalysed by pyruvate dehydrogenase E1 component subunit alpha: PDHA1 (5160), PDHA2 (5161); pyruvate dehydrogenase E1 component subunit beta: PDHB (5162).
Step 2: 2-(alpha-Hydroxyethyl)thiamine diphosphate + Enzyme N6-(lipoyl)lysine <=> [Dihydrolipoyllysine-residue acetyltransferase] S-acetyldihydrolipoyllysine + Thiamin diphosphate (R03270, EC 1.2.4.1). Catalysed by pyruvate dehydrogenase E1 component subunit alpha: PDHA1, PDHA2; pyruvate dehydrogenase E1 component subunit beta: PDHB.
Step 3: [Dihydrolipoyllysine-residue acetyltransferase] S-acetyldihydrolipoyllysine <=> Acetyl-CoA + Enzyme N6-(dihydrolipoyl)lysine. Acetyl-CoA + Enzyme N6-(dihydrolipoyl)lysine <=> CoA + [Dihydrolipoyllysine-residue acetyltransferase] S-acetyldihydrolipoyllysine (R02569, EC 2.3.1.12). Catalysed by pyruvate dehydrogenase E2 component (dihydrolipoyllysine-residue acetyltransferase): DLAT (1737).
  Alternative to steps 1-3: Pyruvate => Acetyl-CoA. Pyruvate + CoA + NAD+ <=> Acetyl-CoA + CO2 + NADH + H+ (R00209, EC 1.2.1.104). Catalysed by pyruvate dehydrogenase E1 component subunit alpha: PDHA1, PDHA2; pyruvate dehydrogenase E1 component subunit beta: PDHB; dihydrolipoyl dehydrogenase: DLD; pyruvate dehydrogenase E2 component (dihydrolipoyllysine-residue acetyltransferase): DLAT.
Step 4: Enzyme N6-(dihydrolipoyl)lysine <=> Enzyme N6-(lipoyl)lysine. Reaction R07618 (DLD), as in step 6 of reaction sequence 1.

[Further reactions]
  Acetyl-CoA + Oxaloacetate <=> Citrate. ATP + Citrate + CoA <=> ADP + Orthophosphate + Acetyl-CoA + Oxaloacetate (R00352, EC 2.3.3.8). Catalysed by ATP citrate (pro-S)-lyase: ACLY (47).
  Oxaloacetate => Phosphoenolpyruvate. GTP + Oxaloacetate <=> GDP + Phosphoenolpyruvate + CO2 (R00431, EC 4.1.1.32). Catalysed by phosphoenolpyruvate carboxykinase (GTP): PCK1 (5105), PCK2 (5106).
  Oxaloacetate => Phosphoenolpyruvate. ITP + Oxaloacetate <=> IDP + Phosphoenolpyruvate + CO2 (R00726, EC 4.1.1.32). Catalysed by phosphoenolpyruvate carboxykinase (GTP): PCK1, PCK2.
  Pyruvate => Oxaloacetate. ATP + Pyruvate + HCO3- <=> ADP + Orthophosphate + Oxaloacetate (R00344, EC 6.4.1.1). Catalysed by pyruvate carboxylase: PC (5091).

[Compounds on the reference map, across all species]
Pyruvate; Acetyl-CoA; 2-Oxoglutarate; Oxaloacetate; Succinate; Thiamin diphosphate; Phosphoenolpyruvate; Succinyl-CoA; Fumarate; (S)-Malate; Citrate; Isocitrate; cis-Aconitate; 2-(alpha-Hydroxyethyl)thiamine diphosphate; Oxalosuccinate; 3-Carboxy-1-hydroxypropyl-ThPP; Enzyme N6-(lipoyl)lysine; Enzyme N6-(dihydrolipoyl)lysine; [Dihydrolipoyllysine-residue succinyltransferase] S-succinyldihydrolipoyllysine; [Dihydrolipoyllysine-residue acetyltransferase] S-acetyldihydrolipoyllysine

The pathway described above: Citrate cycle (TCA cycle) - Homo sapiens (human)
KEGG pathway hsa00020
Class: Metabolism > Carbohydrate metabolism

The citrate cycle (TCA cycle, Krebs cycle) is an important aerobic pathway for the final steps of the oxidation of carbohydrates and fatty acids. The cycle starts with acetyl-CoA, the activated form of acetate, derived from glycolysis and pyruvate oxidation for carbohydrates and from beta oxidation of fatty acids. The two-carbon acetyl group in acetyl-CoA is transferred to the four-carbon compound of oxaloacetate to form the six-carbon compound of citrate. In a series of reactions two carbons in citrate are oxidized to CO2 and the reaction pathway supplies NADH for use in the oxidative phosphorylation and other metabolic processes. The pathway also supplies important precursor metabolites including 2-oxoglutarate. At the end of the cycle the remaining four-carbon part is transformed back to oxaloacetate. According to the genome sequence data, many organisms seem to lack genes for the full cycle, but contain genes for specific segments.

[Modules complete in this genome]
  Citrate cycle, first carbon oxidation, oxaloacetate => 2-oxoglutarate (M00010)
  Citrate cycle, second carbon oxidation, 2-oxoglutarate => oxaloacetate (M00011)
  Gluconeogenesis, oxaloacetate => fructose-6P (M00003)
  Citrate cycle (TCA cycle, Krebs cycle) (M00009)
  Pyruvate oxidation, pyruvate => acetyl-CoA (M00307)

[Network elements]
  Pyruvate oxidation (N01603): Pyruvate+Lipoyl-E2 -- PDH >> DLAT -> AcCoA+Dihydrolipoyl-E2
  Citrate cycle, first carbon oxidation (N01604): OA+AcCoA -- (CS,ACLY) >> ACO1/2 >> IDH -> 2OG
  Gluconeogenesis (N01605): Pyruvate -- PC -> OA -- MDH1/2 >> PCK1/2 -> PEP
  Citrate cycle, second carbon oxidation 1 (N01609): 2OG+Lipoyl-E2 -- OGDH >> DLST -> SucCoA+Dihydrolipoyl-E2
  Dihydrolipoamide dehydrogenase (N01616): Dihydrolipoyl-E2 -- DLD -> Lipoyl-E2
  Citrate cycle, second carbon oxidation 2 (N01617): SucCoA -- SUCL >> SDH >> FH >> MDH1/2 -> OA

[Drugs]
  Bempedoic acid (JAN/USAN/INN); Ivosidenib (JAN/USAN/INN); Vorasidenib (USAN/INN); Vorasidenib citrate (USAN); Olutasidenib (JAN/USAN/INN); Crelosidenib (USAN); Crelosidenib gentisate (USAN)

[Related pathways]
  Glycolysis / Gluconeogenesis; Ascorbate and aldarate metabolism; Fatty acid biosynthesis; Fatty acid elongation; Fatty acid degradation; Oxidative phosphorylation; Arginine biosynthesis; Alanine, aspartate and glutamate metabolism; Valine, leucine and isoleucine degradation; Tyrosine metabolism; D-Amino acid metabolism; Glyoxylate and dicarboxylate metabolism

[References]
  Nishizuka Y (ed). [Metabolic Maps] (In Japanese) Tokyo Kagaku Dojin (1980)
  Nishizuka Y et al. [Cellular Functions and Metabolic Maps] (In Japanese) Tokyo Kagaku Dojin (1997)
  Michal G. Biochemical Pathways Wiley (1999)
